Phosphatidylinositol 3,4,5-trisphosphate-dependent Rac exchanger 1 protein (gene PREX1, UniProt Q8TCU6, HMDBP07343, locus 20q13.13); also called P-Rex1, PtdIns(3,4,5)-dependent Rac exchanger 1

Organism: Homo sapiens
Location: Cell membrane; Cytoplasm; cytosol
General function: Involved in intracellular signaling pathway
Specific function: Functions as a RAC guanine nucleotide exchange factor (GEF), which activates the Rac proteins by exchanging bound GDP for free GTP. Its activity is synergistically activated by phosphatidylinositol-3,4,5-triphosphate and the beta gamma subunits of heterotrimeric G protein. May function downstream of heterotrimeric G proteins in neutrophils
Domains: PH (PF00169), DEP (PF00610), RhoGEF (PF00621)

Associated metabolites
Phosphatidylinositol-3,4,5-trisphosphate; PI(16:0/16:0); PI(16:0/16:1(9Z)); PI(16:0/16:2(9Z,12Z)); PI(16:0/18:0); PI(16:0/18:1(11Z)); PI(16:0/18:1(9Z)); PI(16:0/18:2(9Z,12Z)); PI(16:0/20:0); PI(16:0/20:2(11Z,14Z)); PI(16:0/20:3(5Z,8Z,11Z)); PI(16:0/20:3(8Z,11Z,14Z)); PI(16:0/20:4(5Z,8Z,11Z,14Z)); PI(16:0/20:4(8Z,11Z,14Z,17Z)); PI(16:0/22:2(13Z,16Z)); PI(16:0/22:3(10Z,13Z,16Z)); PI(16:0/22:4(10Z,13Z,16Z,19Z)); PI(16:0/22:4(7Z,10Z,13Z,16Z)); PI(16:0/22:5(4Z,7Z,10Z,13Z,16Z)); PI(16:0/22:5(7Z,10Z,13Z,16Z,19Z)); PI(16:1(9Z)/16:0); PI(16:1(9Z)/16:1(9Z)); PI(16:1(9Z)/18:0); PI(16:1(9Z)/18:1(11Z)); PI(16:1(9Z)/18:1(9Z)); PI(16:2(9Z,12Z)/16:0); PI(16:2(9Z,12Z)/18:0); PI(16:2(9Z,12Z)/22:3(10Z,13Z,16Z)); PI(18:0/16:0); PI(18:0/16:1(9Z)); PI(18:0/16:2(9Z,12Z)); PI(18:0/18:0); PI(18:0/18:2(9Z,12Z)); PI(18:0/18:3(6Z,9Z,12Z)); PI(18:0/18:3(9Z,12Z,15Z)); PI(18:0/20:2(11Z,14Z)); PI(18:0/20:3(5Z,8Z,11Z)); PI(18:0/20:3(8Z,11Z,14Z)); PI(18:0/20:4(5Z,8Z,11Z,14Z)); PI(18:0/20:4(8Z,11Z,14Z,17Z)); PI(18:0/22:4(10Z,13Z,16Z,19Z)); PI(18:0/22:4(7Z,10Z,13Z,16Z)); PI(18:0/22:5(4Z,7Z,10Z,13Z,16Z)); PI(18:0/22:5(7Z,10Z,13Z,16Z,19Z)); PI(18:0/22:6(4Z,7Z,10Z,13Z,16Z,19Z)); PI(18:1(11Z)/16:0); PI(18:1(11Z)/16:1(9Z)); PI(18:1(11Z)/18:1(11Z)); PI(18:1(11Z)/18:1(9Z)); PI(18:1(11Z)/18:2(9Z,12Z)); PI(18:1(11Z)/18:3(6Z,9Z,12Z)); PI(18:1(11Z)/18:3(9Z,12Z,15Z)); PI(18:1(11Z)/20:1(11Z)); PI(18:1(11Z)/20:3(5Z,8Z,11Z)); PI(18:1(11Z)/20:3(8Z,11Z,14Z)); PI(18:1(11Z)/20:4(5Z,8Z,11Z,14Z)); PI(18:1(11Z)/20:4(8Z,11Z,14Z,17Z)); PI(18:1(9Z)/16:0); PI(18:1(9Z)/16:1(9Z)); PI(18:1(9Z)/18:1(11Z)); PI(18:1(9Z)/18:1(9Z)); PI(18:1(9Z)/18:2(9Z,12Z)); PI(18:1(9Z)/18:3(6Z,9Z,12Z)); PI(18:1(9Z)/18:3(9Z,12Z,15Z)); PI(18:1(9Z)/20:1(11Z)); PI(18:1(9Z)/20:3(5Z,8Z,11Z)); PI(18:1(9Z)/20:3(8Z,11Z,14Z)); PI(18:1(9Z)/20:4(5Z,8Z,11Z,14Z)); PI(18:1(9Z)/20:4(8Z,11Z,14Z,17Z)); PI(18:2(9Z,12Z)/16:0); PI(18:2(9Z,12Z)/18:0); PI(18:2(9Z,12Z)/18:1(11Z)); PI(18:2(9Z,12Z)/18:1(9Z)); PI(18:2(9Z,12Z)/18:2(9Z,12Z)); PI(18:2(9Z,12Z)/20:0); PI(18:2(9Z,12Z)/20:1(11Z)); PI(18:2(9Z,12Z)/20:2(11Z,14Z)); PI(18:2(9Z,12Z)/20:3(5Z,8Z,11Z)); PI(18:2(9Z,12Z)/20:3(8Z,11Z,14Z)); PI(18:2(9Z,12Z)/22:2(13Z,16Z)); PI(18:2(9Z,12Z)/22:3(10Z,13Z,16Z)); PI(18:3(6Z,9Z,12Z)/18:0); PI(18:3(6Z,9Z,12Z)/18:1(11Z)); PI(18:3(6Z,9Z,12Z)/18:1(9Z)); PI(18:3(6Z,9Z,12Z)/22:3(10Z,13Z,16Z)); PI(18:3(9Z,12Z,15Z)/18:0); PI(18:3(9Z,12Z,15Z)/18:1(11Z)); PI(18:3(9Z,12Z,15Z)/18:1(9Z)); PI(18:3(9Z,12Z,15Z)/22:3(10Z,13Z,16Z)); PI(20:0/16:0); PI(20:0/18:2(9Z,12Z)); PI(20:0/20:3(8Z,11Z,14Z)); PI(20:0/20:4(5Z,8Z,11Z,14Z)); PI(20:1(11Z)/18:1(11Z)); PI(20:1(11Z)/18:1(9Z)); PI(20:1(11Z)/18:2(9Z,12Z)); PI(20:1(11Z)/20:4(5Z,8Z,11Z,14Z)); PI(20:1(11Z)/20:4(8Z,11Z,14Z,17Z)); PI(20:2(11Z,14Z)/16:0); PI(20:2(11Z,14Z)/18:0); PI(20:2(11Z,14Z)/18:2(9Z,12Z)); PI(20:2(11Z,14Z)/20:2(11Z,14Z)); PI(20:3(5Z,8Z,11Z)/16:0); PI(20:3(5Z,8Z,11Z)/18:0); PI(20:3(5Z,8Z,11Z)/18:1(11Z)); PI(20:3(5Z,8Z,11Z)/18:1(9Z)); PI(20:3(5Z,8Z,11Z)/18:2(9Z,12Z)); PI(20:3(5Z,8Z,11Z)/20:3(5Z,8Z,11Z)); PI(20:3(5Z,8Z,11Z)/20:3(8Z,11Z,14Z)); PI(20:3(8Z,11Z,14Z)/16:0); PI(20:3(8Z,11Z,14Z)/18:0); PI(20:3(8Z,11Z,14Z)/18:1(11Z)); PI(20:3(8Z,11Z,14Z)/18:1(9Z)); PI(20:3(8Z,11Z,14Z)/18:2(9Z,12Z)); PI(20:3(8Z,11Z,14Z)/20:3(5Z,8Z,11Z)); PI(20:3(8Z,11Z,14Z)/20:3(8Z,11Z,14Z)); PI(20:4(5Z,8Z,11Z,14Z)/16:0); PI(20:4(5Z,8Z,11Z,14Z)/18:0); PI(20:4(5Z,8Z,11Z,14Z)/18:1(11Z)); PI(20:4(5Z,8Z,11Z,14Z)/18:1(9Z)); PI(20:4(5Z,8Z,11Z,14Z)/20:0); PI(20:4(5Z,8Z,11Z,14Z)/20:1(11Z)); PI(20:4(8Z,11Z,14Z,17Z)/16:0); PI(20:4(8Z,11Z,14Z,17Z)/18:0); PI(20:4(8Z,11Z,14Z,17Z)/18:1(11Z)); PI(20:4(8Z,11Z,14Z,17Z)/18:1(9Z)); PI(20:4(8Z,11Z,14Z,17Z)/20:0); PI(20:4(8Z,11Z,14Z,17Z)/20:1(11Z)); PI(22:2(13Z,16Z)/16:0); PI(22:2(13Z,16Z)/18:2(9Z,12Z)); PI(22:3(10Z,13Z,16Z)/16:0); PI(22:3(10Z,13Z,16Z)/16:2(9Z,12Z)); PI(22:3(10Z,13Z,16Z)/18:2(9Z,12Z)); PI(22:3(10Z,13Z,16Z)/18:3(6Z,9Z,12Z)); PI(22:3(10Z,13Z,16Z)/18:3(9Z,12Z,15Z)); PI(22:4(10Z,13Z,16Z,19Z)/16:0); PI(22:4(10Z,13Z,16Z,19Z)/18:0); PI(22:4(7Z,10Z,13Z,16Z)/16:0); PI(22:4(7Z,10Z,13Z,16Z)/18:0); PI(22:5(4Z,7Z,10Z,13Z,16Z)/16:0); PI(22:5(4Z,7Z,10Z,13Z,16Z)/18:0); PI(22:5(7Z,10Z,13Z,16Z,19Z)/16:0); PI(22:5(7Z,10Z,13Z,16Z,19Z)/18:0); PI(22:6(4Z,7Z,10Z,13Z,16Z,19Z)/18:0); PIP(16:0/22:4(10Z,13Z,16Z,19Z)); PIP(16:0/18:0); PIP(16:0/18:1(11Z)); PIP[3'](16:0/18:1(9Z)); PIP(16:0/18:2(9Z,12Z)); PIP(16:0/20:1(11Z)); PIP(16:0/20:2(11Z,14Z)); PIP(16:0/20:3(5Z,8Z,11Z)); PIP(16:0/20:3(8Z,11Z,14Z)); PIP(16:0/20:4(5Z,8Z,11Z,14Z)); PIP(16:0/20:4(8Z,11Z,14Z,17Z)); PIP(16:0/22:2(13Z,16Z)); PIP(16:0/22:4(7Z,10Z,13Z,16Z)); PIP(16:0/22:5(4Z,7Z,10Z,13Z,16Z)); PIP(16:0/22:5(7Z,10Z,13Z,16Z,19Z)); PIP(16:1(9Z)/16:1(9Z)); PIP(16:1(9Z)/18:0); PIP(16:1(9Z)/18:1(11Z)); PIP(16:1(9Z)/18:1(9Z)); PIP(16:2(9Z,12Z)/16:0); PIP(16:2(9Z,12Z)/18:0); PIP(16:2(9Z,12Z)/22:3(10Z,13Z,16Z)); PIP(18:0/16:0); PIP(18:0/16:1(9Z)); PIP(18:0/16:2(9Z,12Z)); PIP(18:0/18:1(11Z)); PIP(18:0/18:1(9Z)); PIP(18:0/18:2(9Z,12Z)); PIP(18:0/18:3(6Z,9Z,12Z)); PIP(18:0/18:3(9Z,12Z,15Z)); PIP(18:0/20:3(5Z,8Z,11Z)); PIP(18:0/20:3(8Z,11Z,14Z)); PIP(18:0/20:4(5Z,8Z,11Z,14Z)); PIP(18:0/20:4(8Z,11Z,14Z,17Z)); PIP(18:1(11Z)/16:0); PIP(18:1(11Z)/16:1(9Z)); PIP(18:1(11Z)/18:0); PIP(18:1(11Z)/18:1(11Z)); PIP(18:1(11Z)/18:1(9Z)); PIP(18:1(11Z)/18:2(9Z,12Z)); PIP(18:1(11Z)/18:3(6Z,9Z,12Z)); PIP(18:1(11Z)/20:3(5Z,8Z,11Z)); PIP(18:1(11Z)/20:3(8Z,11Z,14Z)); PIP(18:1(11Z)/20:4(5Z,8Z,11Z,14Z)); PIP(18:1(11Z)/20:4(8Z,11Z,14Z,17Z)); PIP(18:1(15Z)/20:1(11Z)); PIP(18:1(9Z)/16:0); PIP(18:1(9Z)/16:1(9Z)); PIP(18:1(9Z)/18:0); PIP(18:1(9Z)/18:1(11Z)); PIP(18:1(9Z)/18:1(9Z)); PIP(18:1(9Z)/18:2(9Z,12Z)); PIP(18:1(9Z)/20:1(11Z)); PIP(18:1(9Z)/20:3(5Z,8Z,11Z)); PIP(18:1(9Z)/20:3(8Z,11Z,14Z)); PIP(18:1(9Z)/20:4(5Z,8Z,11Z,14Z)); PIP(18:1(9Z)/20:4(8Z,11Z,14Z,17Z)); PIP(18:1(9Z)/18:3(6Z,9Z,12Z)); PIP(18:2(9Z,12Z)/16:0); PIP(18:2(9Z,12Z)/18:0); PIP(18:2(9Z,12Z)/18:1(11Z)); PIP(18:2(9Z,12Z)/18:1(9Z)); PIP(18:2(9Z,12Z)/18:2(9Z,12Z)); PIP(18:2(9Z,12Z)/20:0); PIP(18:2(9Z,12Z)/20:1(11Z)); PIP(18:2(9Z,12Z)/20:2(11Z,14Z)); PIP(18:2(9Z,12Z)/20:3(5Z,8Z,11Z)); PIP(18:2(9Z,12Z)/20:3(8Z,11Z,14Z)); PIP(18:3(6Z,9Z,12Z)/18:0); PIP(18:3(6Z,9Z,12Z)/18:1(11Z)); PIP(18:3(6Z,9Z,12Z)/18:1(9Z)); PIP(18:3(9Z,12Z,15Z)/18:0); PIP(20:0/18:2(9Z,12Z)); PIP(20:1(11Z)/16:0); PIP(20:1(11Z)/18:1(11Z)); PIP(20:1(11Z)/18:1(9Z)); PIP(20:1(11Z)/18:2(9Z,12Z)); PIP(20:2(11Z,14Z)/18:0); PIP(20:2(11Z,14Z)/16:0); PIP(20:2(11Z,14Z)/18:2(9Z,12Z)); PIP(20:3(5Z,8Z,11Z)/16:0); PIP(20:3(5Z,8Z,11Z)/18:0); PIP(20:3(5Z,8Z,11Z)/18:1(11Z)); PIP(20:3(5Z,8Z,11Z)/18:1(9Z)); PIP(20:3(5Z,8Z,11Z)/18:2(9Z,12Z)); PIP(20:3(8Z,11Z,14Z)/16:0); PIP(20:3(8Z,11Z,14Z)/18:0); PIP(20:3(8Z,11Z,14Z)/18:1(11Z)); PIP(20:3(8Z,11Z,14Z)/18:1(9Z)); PIP(20:3(8Z,11Z,14Z)/18:2(9Z,12Z)); PIP(20:4(5Z,8Z,11Z,14Z)/16:0); PIP(20:4(5Z,8Z,11Z,14Z)/18:0); PIP(20:4(5Z,8Z,11Z,14Z)/18:1(11Z)); PIP(20:4(5Z,8Z,11Z,14Z)/18:1(9Z)); PIP(20:4(8Z,11Z,14Z,17Z)/16:0); PIP(20:4(8Z,11Z,14Z,17Z)/18:0); PIP(20:4(8Z,11Z,14Z,17Z)/18:1(11Z)); PIP(20:4(8Z,11Z,14Z,17Z)/18:1(9Z)); PIP(22:2(13Z,16Z)/16:0); PIP(22:3(10Z,13Z,16Z)/16:2(9Z,12Z)); PIP(22:4(10Z,13Z,16Z,19Z)/16:0); PIP(22:4(7Z,10Z,13Z,16Z)/16:0); PIP(22:5(4Z,7Z,10Z,13Z,16Z)/16:0); PIP(22:5(7Z,10Z,13Z,16Z,19Z)/16:0); PIP2(16:0/16:0); PIP2(16:0/16:1(9Z)); PIP2(16:0/16:2(9Z,12Z)); PIP2(16:0/18:0); PIP2(16:0/18:1(11Z)); PIP2(16:0/18:1(9Z)); PIP2(16:0/18:2(9Z,12Z)); PIP2(16:0/20:1(11Z)); PIP2(16:0/20:2(11Z,14Z)); PIP2(16:0/20:3(5Z,8Z,11Z)); PIP2(16:0/20:3(8Z,11Z,14Z)); PIP2(16:0/20:4(5Z,8Z,11Z,14Z)); PIP2(16:0/20:4(8Z,11Z,14Z,17Z)); PIP2(16:0/22:2(13Z,16Z)); PIP2(16:0/22:3(10Z,13Z,16Z)); PIP2(16:0/22:4(10Z,13Z,16Z,19Z)); PIP2(16:0/22:4(7Z,10Z,13Z,16Z)); PIP2(16:0/22:5(4Z,7Z,10Z,13Z,16Z)); PIP2(16:0/22:5(7Z,10Z,13Z,16Z,19Z)); PIP2(16:1(9Z)/16:0); PIP2(16:1(9Z)/16:1(9Z)); PIP2(16:1(9Z)/18:0); PIP2(16:1(9Z)/18:1(11Z)); PIP2(16:1(9Z)/18:1(9Z)); PIP2(16:2(9Z,12Z)/16:0); PIP2(16:2(9Z,12Z)/18:0); PIP2(16:2(9Z,12Z)/22:3(10Z,13Z,16Z)); PIP2(18:0/16:0); PIP2(18:0/16:1(9Z)); PIP2(18:0/16:2(9Z,12Z)); PIP2(18:0/18:1(11Z)); PIP2(18:0/18:1(9Z)); PIP2(18:0/18:2(9Z,12Z)); PIP2(18:0/18:3(6Z,9Z,12Z)); PIP2(18:0/18:3(9Z,12Z,15Z)); PIP2(18:0/20:2(11Z,14Z)); PIP2(18:0/20:3(5Z,8Z,11Z)); PIP2(18:0/20:3(8Z,11Z,14Z)); PIP2(18:0/20:4(5Z,8Z,11Z,14Z)); PIP2(18:0/20:4(8Z,11Z,14Z,17Z)); PIP2(18:1(11Z)/16:0); PIP2(18:1(11Z)/16:1(9Z)); PIP2(18:1(11Z)/18:0); PIP2(18:1(11Z)/18:1(11Z)); PIP2(18:1(11Z)/18:1(9Z)); PIP2(18:1(11Z)/18:2(9Z,12Z)); PIP2(18:1(11Z)/18:3(6Z,9Z,12Z)); PIP2(18:1(11Z)/18:3(9Z,12Z,15Z)); PIP2(18:1(11Z)/20:1(11Z)); PIP2(18:1(11Z)/20:3(5Z,8Z,11Z)); PIP2(18:1(11Z)/20:3(8Z,11Z,14Z)); PIP2(18:1(11Z)/20:4(5Z,8Z,11Z,14Z)); PIP2(18:1(11Z)/20:4(8Z,11Z,14Z,17Z)); PIP2(18:1(9Z)/16:0); PIP2(18:1(9Z)/16:1(9Z)); PIP2(18:1(9Z)/18:0); PIP2(18:1(9Z)/18:1(11Z)); PIP2(18:1(9Z)/18:1(9Z)); PIP2(18:1(9Z)/18:2(9Z,12Z)); PIP2(18:1(9Z)/18:3(6Z,9Z,12Z)); PIP2(18:1(9Z)/18:3(9Z,12Z,15Z)); PIP2(18:1(9Z)/20:1(11Z)); PIP2(18:1(9Z)/20:3(5Z,8Z,11Z)); PIP2(18:1(9Z)/20:3(8Z,11Z,14Z)); PIP2(18:1(9Z)/20:4(5Z,8Z,11Z,14Z)); PIP2(18:1(9Z)/20:4(8Z,11Z,14Z,17Z)); PIP2(18:2(9Z,12Z)/16:0); PIP2(18:2(9Z,12Z)/18:0); PIP2(18:2(9Z,12Z)/18:1(11Z)); PIP2(18:2(9Z,12Z)/18:1(9Z)); PIP2(18:2(9Z,12Z)/18:2(9Z,12Z)); PIP2(18:2(9Z,12Z)/20:0); PIP2(18:2(9Z,12Z)/20:1(11Z)); PIP2(18:2(9Z,12Z)/20:2(11Z,14Z)); PIP2(18:2(9Z,12Z)/20:3(5Z,8Z,11Z)); PIP2(18:2(9Z,12Z)/20:3(8Z,11Z,14Z)); PIP2(18:3(6Z,9Z,12Z)/18:0); PIP2(18:3(6Z,9Z,12Z)/18:1(11Z)); PIP2(18:3(6Z,9Z,12Z)/18:1(9Z)); PIP2(18:3(9Z,12Z,15Z)/18:0); PIP2(18:3(9Z,12Z,15Z)/18:1(11Z)); PIP2(18:3(9Z,12Z,15Z)/18:1(9Z)); PIP2(20:0/18:2(9Z,12Z)); PIP2(20:1(11Z)/16:0); PIP2(20:1(11Z)/18:1(11Z)); PIP2(20:1(11Z)/18:1(9Z)); PIP2(20:1(11Z)/18:2(9Z,12Z)); PIP2(20:2(11Z,14Z)/16:0); PIP2(20:2(11Z,14Z)/18:0); PIP2(20:2(11Z,14Z)/18:2(9Z,12Z)); PIP2(20:3(5Z,8Z,11Z)/16:0); PIP2(20:3(5Z,8Z,11Z)/18:0); PIP2(20:3(5Z,8Z,11Z)/18:1(11Z)); PIP2(20:3(5Z,8Z,11Z)/18:1(9Z)); PIP2(20:3(5Z,8Z,11Z)/18:2(9Z,12Z)); PIP2(20:3(8Z,11Z,14Z)/16:0); PIP2(20:3(8Z,11Z,14Z)/18:0); PIP2(20:3(8Z,11Z,14Z)/18:1(11Z)); PIP2(20:3(8Z,11Z,14Z)/18:1(9Z)); PIP2(20:3(8Z,11Z,14Z)/18:2(9Z,12Z)); PIP2(20:4(5Z,8Z,11Z,14Z)/16:0); PIP2(20:4(5Z,8Z,11Z,14Z)/18:0); PIP2(20:4(5Z,8Z,11Z,14Z)/18:1(11Z)); PIP2(20:4(5Z,8Z,11Z,14Z)/18:1(9Z)); PIP2(20:4(8Z,11Z,14Z,17Z)/16:0); PIP2(20:4(8Z,11Z,14Z,17Z)/18:0); PIP2(20:4(8Z,11Z,14Z,17Z)/18:1(11Z)); PIP2(20:4(8Z,11Z,14Z,17Z)/18:1(9Z)); PIP2(22:2(13Z,16Z)/16:0); PIP2(22:3(10Z,13Z,16Z)/16:0); PIP2(22:3(10Z,13Z,16Z)/16:2(9Z,12Z)); PIP2(22:4(10Z,13Z,16Z,19Z)/16:0); PIP2(22:4(7Z,10Z,13Z,16Z)/16:0); PIP2(22:5(4Z,7Z,10Z,13Z,16Z)/16:0); PIP2(22:5(7Z,10Z,13Z,16Z,19Z)/16:0); PIP3(16:0/16:0); PIP3(16:0/16:1(9Z)); PIP3(16:0/18:1(11Z)); PIP3(16:0/18:1(9Z)); PIP3(18:0/16:1(9Z)); PIP3(18:0/18:1(11Z)); PIP3(18:0/18:1(9Z)); PIP3(18:1(11Z)/18:1(11Z)); PIP3(18:1(11Z)/18:1(9Z)); PIP3(18:1(11Z)/20:3(5Z,8Z,11Z)); PIP3(18:1(11Z)/20:3(8Z,11Z,14Z)); PIP3(18:1(9Z)/18:1(11Z)); PIP3(18:1(9Z)/18:1(9Z)); PIP3(18:1(9Z)/20:3(5Z,8Z,11Z)); PIP3(18:1(9Z)/20:3(8Z,11Z,14Z)); PIP3(18:2(9Z,12Z)/20:1(11Z)); Guanosine triphosphate; Guanosine diphosphate; Guanosine monophosphate; Phosphatidylinositol 3,4,5-trisphosphate

Gene Ontology
Component: intracellular; cell part
Function: rho guanyl-nucleotide exchange factor activity; ras guanyl-nucleotide exchange factor activity; small gtpase regulator activity; guanyl-nucleotide exchange factor activity; gtpase regulator activity; nucleoside-triphosphatase regulator activity; enzyme regulator activity; protein binding; binding
Process: regulation of biological process; regulation of rho protein signal transduction; regulation of ras protein signal transduction; biological regulation; regulation of cellular process; regulation of small gtpase mediated signal transduction; regulation of signal transduction; regulation of cell communication; signaling pathway; signaling; intracellular signaling pathway

References
PMID 15489334, PMID 18187866, PMID 11230166, PMID 11780052, PMID 12168954, PMID 17974005, PMID 10718198, PMID 11955434